# 7-(2-Hydroxy-3-amino-3-carboxypropyl)wyosine in tRNA(Phe)
KEGG compound C20661

[Properties]
Formula: C18H25N6O11P(C5H8O6PR)n(C5H8O6PR)n

[Reactions]
7-[(3S)-(3-Amino-3-carboxypropyl)]wyosine in tRNA(Phe) + 2-Oxoglutarate + Oxygen <=> 7-(2-Hydroxy-3-amino-3-carboxypropyl)wyosine in tRNA(Phe) + Succinate + CO2 (R10522, EC 1.14.11.42)

[Comment]
Generic compound in reaction hierarchy
3'-adjacent to the anticodon (position 37) in cytoplasmic tRNA(Phe) precursor

[Cross-references]
PubChem: 172232383
